Ligand: ATBFRUCT1
Organism: Arabidopsis thaliana

Receptors in cell-cell communication lists:
1. AGB1: listed by PlantPhoneDB; from BIOGRID
2. AT1G11820: listed by PlantPhoneDB; from STRING
3. AT1G66250: listed by PlantPhoneDB; from STRING
4. AT2G01630: listed by PlantPhoneDB; from STRING
5. AT3G13560: listed by PlantPhoneDB; from STRING
6. AT4G31140: listed by PlantPhoneDB; from STRING
7. AT5G58090: listed by PlantPhoneDB; from STRING